spantide II
organism not stated, Comparative Toxicogenomics Database, MeSH C065446

Interactions in context:
- spantide II binds to and results in decreased activity of TAC1 protein (PMID 15265675)
